Pathway figure: SARS-CoV-2 receptor ACE2-dependent implications on the cardiovascular system: From basic science to clinical implications
Paper: SARS-CoV-2 receptor ACE2-dependent implications on the cardiovascular system: From basic science to clinical implications. Sonja Groß, et al. J Mol Cell Cardiol. 2020 Jul;144:47-53. PMC7191280, F1
Text mining of the figure suggests these Homo sapiens genes: ACE2, IFNG, ATR, TMPRSS2, ADAM17

Caption: Overview about the role of ACE-2 during SARS CoV-2 infection.Angiotensin II can either bind to the angiotensin II receptor type I (AT1-R), where it induces vasoconstriction via the phospholipase C (PLC), proteinkinase C (PKC) pathway, or be processed by angiotensin converting enzyme 2 (ACE2) to generate angiotensin 1–7. Afterwards, angiotensin 1–7 can bind to the MAS-receptor (Mas-R), which induces a signaling cascade subsequently leading to a vasodilatory effect. During SARS CoV-2 infection, viral spike protein (S) on the surface of the virus binds to ACE2. After processing of the S-protein by the endogenous transmembrane serine protease 2 (TMPRSS2), the viral particle is endocytosed and acidification of the endosome leads to viral and cellular membrane fusion and release of viral single-stranded RNA (ssRNA) into the cytosol. There, the ssRNA is replicated and translated into viral proteins (N, M, E and S). Additional viral mechanisms facilitate the downregulation of endogenous ACE2 and upregulation of ADAM metallopeptidase domain 17 (ADAM-17) expression. After vesicular transport to the cell surface, ADAM-17 facilitates its role as a “sheddase” and cleaves the extracellular domain of ACE2. Moreover, increased extracellular cytokine concentrations (TNFα, IFNγ, IL-4) lead to the activation of cellular proinflammatory pathways by different cytokine receptors. These pathways further support virus-induced downregulation of ACE2 and upregulation of ADAM-17.
